Diphosphomevalonate decarboxylase (MVD, UniProt P53602)

Organism: Homo sapiens
EC: 4.1.1.33

Function:
Performs the first committed step in the biosynthesis of isoprenes.

Reactions catalysed:
Adenosine triphosphate + (R)-5-Diphosphomevalonic acid => Adenosine diphosphate + Phosphate + Isopentenyl pyrophosphate + Carbon dioxide
(R)-Mevalonic acid-5-pyrophosphate + Adenosine triphosphate => Adenosine diphosphate + Isopentenyl pyrophosphate + Carbon dioxide
Adenosine triphosphate + Deoxycytidine => Adenosine diphosphate + dCMP
(R)-Mevalonic acid-5-pyrophosphate + Adenosine triphosphate => Adenosine diphosphate + Carbon dioxide + Isopentenyl pyrophosphate + Phosphate